Regulator: EEF1A2
Type: protein
Organism: Homo sapiens
Identifier: Q05639
Protein name: Elongation factor 1-alpha 2

Targets:
1. EEF1A2 up-regulates Translational_elongation (phenotype) (indirect). PMID 23699257
2. EEF1A2 up-regulates Ala-tRNA(Ala) (small molecule) by relocalization. PMID 23699257
3. EEF1A2 up-regulates Arg-tRNA(Arg) (small molecule) by relocalization. PMID 23699257
4. EEF1A2 up-regulates Asn-tRNA(Asn) (small molecule) by relocalization. PMID 23699257
5. EEF1A2 up-regulates Asp-tRNA(Asp) (small molecule) by relocalization. PMID 23699257
6. EEF1A2 up-regulates Cys-tRNA(Cys) (small molecule) by relocalization. PMID 23699257
7. EEF1A2 up-regulates Gln-tRNA(Gln) (small molecule) by relocalization. PMID 23699257
8. EEF1A2 up-regulates Glu-tRNA(Glu) (small molecule) by relocalization. PMID 23699257
9. EEF1A2 up-regulates Gly-tRNA(Gly) (small molecule) by relocalization. PMID 23699257
10. EEF1A2 up-regulates His-tRNA(His) (small molecule) by relocalization. PMID 23699257
11. EEF1A2 up-regulates Ile-tRNA(Ile) (small molecule) by relocalization. PMID 23699257
12. EEF1A2 up-regulates Leu-tRNA(Leu) (small molecule) by relocalization. PMID 23699257
13. EEF1A2 up-regulates Lys-tRNA(Lys) (small molecule) by relocalization. PMID 23699257
14. EEF1A2 up-regulates Met-tRNA(Met) (chemical) by relocalization. PMID 23699257
15. EEF1A2 up-regulates Phe-tRNA(Phe) (small molecule) by relocalization. PMID 23699257
16. EEF1A2 up-regulates Pro-tRNA(Pro) (small molecule) by relocalization. PMID 23699257
17. EEF1A2 up-regulates Ser-tRNA(Ser) (small molecule) by relocalization. PMID 23699257
18. EEF1A2 up-regulates Thr-tRNA(Thr) (small molecule) by relocalization. PMID 23699257
19. EEF1A2 up-regulates Trp-tRNA(Trp) (small molecule) by relocalization. PMID 23699257
20. EEF1A2 up-regulates Tyr-tRNA(Tyr) (small molecule) by relocalization. PMID 23699257
21. EEF1A2 up-regulates Val-tRNA(Val) (small molecule) by relocalization. PMID 23699257